A lipid-related gene of Arabidopsis thaliana (LIPID MAPS Proteome Database).

GO component: vacuolar membrane (IDA)
Domains: Neutral/alkaline nonlysosomal ceramidase

This is AT1G07380, Neutral/alkaline non-lysosomal ceramidase (Arabidopsis thaliana).